MNXR177541: RXN-9667.c

Reaction: (9Z,12Z,15Z)-octadecatrienoyl-containing glycerolipid + Acceptor + 2 H2O = a reduced two electron carrier + O2 + Linoleoyl-[glycerolipid]
Not balanced or not checked.
EC numbers: 1.14.19.-

The same reaction in each source database:
- ModelSEED rxn25755 (RXN-9667.c): O2 + Donor-H2 + Linoleoyl-groups = 2 H2O + Acceptor + Alpha-linolenoyl-groups
- ModelSEED rxn25756 (RXN-9667.d): O2 + Donor-H2 + Linoleoyl-groups = 2 H2O + Acceptor + Alpha-linolenoyl-groups
- ModelSEED rxn25757 (RXN-9667.r): O2 + Donor-H2 + Linoleoyl-groups = 2 H2O + Acceptor + Alpha-linolenoyl-groups
